Organism: Homo sapiens
Source: UniProt tissue, tissue

Members (2315):
1. 2, A1CF, A4GALT, AACS, AADAC, AADAT, AAK1, AAMP, AASDHPPT, AASS, ABAT, ABCA2, ABCA3, ABCA5, ABCA6, ABCA8, ABCB1, ABCB10, ABCB11, ABCC11, ABCC2, ABCC3, ABCC4, ABCC6, ABCG2, ABCG5, ABCG8, ABHD14B, ABHD5, ABI3, ABI3BP, ABLIM1, ABTB1, ACACA, ACACB, ACAD8, ACAD9, ACADVL, ACAP1, ACOT11, ACOT2, ACOT4, ACOX1, ACOX2, ACP6, ACRBP, ACSL1, ACSM2B, ACSM5, ACTR3B
2. ACVR1B, ADA2, ADAM12, ADAM17, ADAM9, ADAMTS13, ADAMTS18, ADAMTS7, ADAMTSL3, ADAMTSL4, ADAP2, ADARB1, ADCY10, ADCY3, ADCY9, ADCYAP1R1, ADGRG6, ADH6, ADI1, ADIPOR1, ADIPOR2, ADIRF, ADK, ADRA1A, AGL, AGMAT, AGPAT1, AGPAT2, AGPAT3, AGPAT4, AGR3, AGTR1, AGXT, AHR, AHSA1, AHSG, AIFM2, AIFM3, AIG1, AIP, AK2, AK3, AK4, AK6, AKAP1, AKAP11, AKAP13, AKAP17A, AKAP8, AKIRIN1
3. AKR1A1, AKR1C1, AKR1C3, AKR1C4, AKR1D1, AKR7A2, AKR7A3, AKT1S1, AKT3, ALCAM, ALDH1B1, ALDH1L1, ALDH3A1, ALDH3A2, ALDH5A1, ALDH7A1, ALDH8A1, ALG10B, ALG5, ALG9, ALKBH2, ALPK1, ANAPC11, ANG, ANGPTL3, ANGPTL4, ANGPTL8, ANKRD13C-DT, ANLN, ANO1, ANO10, ANP32E, ANTXR2, ANXA1, ANXA7, AOX1, APAF1, APBA1, APC, APCDD1, APH1A, APH1B, API5, APIP, APLP2, APMAP, APOA1, APOA2, APOA5, APOBR
4. APOC1, APOC2, APOC3, APOD, APOL1, APOL2, APOL6, APOM, APP, APTX, AQP1, AQP9, ARAP1, ARAP2, ARFGEF3, ARFIP1, ARG2, ARHGAP15, ARHGAP19, ARHGAP29, ARHGAP32, ARHGAP6, ARHGAP8, ARHGEF10L, ARHGEF18, ARHGEF25, ARHGEF26, ARHGEF5, ARID1A, ARID5B, ARL1, ARL6IP1, ARMC10, ARMCX1, ARMCX2, ARRDC3, ARSD, ARSK, ARSL, ARV1, ARVCF, ASAP3, ASB8, ASB9, ASH2L, ASMTL, ASPA, ASPH, ASPN, ATF5
5. ATG3, ATG7, ATIC, ATM, ATN1, ATOH8, ATP13A4, ATP2A2, ATP2B1, ATP2B2, ATP5F1A, ATP5F1C, ATP6AP1, ATP6AP2, ATP7B, ATXN2, AUP1, AVEN, AZGP1, AZIN1, B3GALNT1, B3GALT4, B3GALT5, B3GNT5, B3GNT8, B3GNTL1, B4GALT6, B4GALT7, B4GAT1, BAIAP2, BAMBI, BANF1, BANF2, BATF, BBOX1, BBS7, BBS9, BCAR1, BCAS3, BCCIP, BCL2L10, BCL2L11, BCL2L2, BCO1, BCO2, BDH2, BEND3, BEX3, BEX4, BFAR
6. BHLHA15, BHLHE40, BHLHE41, BHMT, BHMT2, BICRA, BIRC5, BIVM, BLNK, BLVRA, BLVRB, BMAL2, BMP2, BMP5, BMPR2, BPHL, BPNT1, BPTF, BRCC3, BRD8, BRI3BP, BST1, BST2, BTBD10, BTN2A1, BTN2A2, BTN3A1, BTNL2, BUB1, C11orf24, C1D, C1GALT1, C1RL, C1orf52, C4A, C4B, C4orf54, C5AR2, C8orf17, C9orf72, CA5B, CACNA1A, CACNA1H, CACNA2D2, CALU, CAMK1G, CAMK2N2, CAMKMT, CAPS2, CARD10
7. CARD11, CARD19, CARD8, CARD9, CARMIL1, CASK, CASP1, CASP2, CASP3, CASP5, CASP7, CASP8, CASP9, CASR, CAV1, CAVIN2, CAVIN3, CBLB, CBR3, CBR4, CBS, CBY1, CC2D2A, CCDC134, CCDC30, CCDC50, CCDC8, CCDC85B, CCER2, CCHCR1, CCKBR, CCL14, CCL15, CCL16, CCL20, CCL21, CCL23, CCL8, CCNB1IP1, CCNC, CCNF, CCNI, CD109, CD163, CD200R1, CD244, CD274, CD300LF, CD302, CD38
8. CDC37L1, CDC42BPA, CDC42EP2, CDCA4, CDH1, CDH17, CDHR2, CDHR5, CDIP1, CDIPT, CDK13, CDK5RAP1, CDK5RAP2, CDK5RAP3, CDKN1B, CDKN1C, CDO1, CDRT15, CDS2, CEACAM19, CEACAM3, CELF2, CENPW, CEP20, CEP350, CEP43, CERK, CERKL, CERS2, CES2, CES3, CFAP69, CFAP91, CGN, CHCHD10, CHCHD3, CHERP, CHGB, CHI3L1, CHI3L2, CHMP1B, CHMP2B, CHMP3, CHMP4A, CHMP4B, CHN2, CHP1, CHPF, CHRAC1, CHRD
9. CHRDL2, CHRNA1, CHST10, CHST7, CHST9, CHSY1, CIAPIN1, CIDEB, CIDEC, CIR1, CISH, CITED4, CKAP2, CKAP5, CKLF, CLDN1, CLDN14, CLDN6, CLDN9, CLEC12B, CLEC1B, CLIC1, CLIC2, CLIC6, CLK4, CLMP, CLOCK, CLPP, CLPX, CLSTN3, CLU, CMAS, CMBL, CMIP, CMTM8, CNBP, CNDP2, CNIH1, CNOT1, CNOT2, CNOT3, CNPY2, COASY, COL18A1, COL20A1, COL21A1, COL4A3, COL4A4, COL8A1, COL8A2
10. COLEC10, COLEC11, COMMD1, COMMD5, COMMD6, COMT, COQ4, COQ5, COTL1, COX16, COX6A2, CPA4, CPAMD8, CPB2, CPN1, CPNE6, CPQ, CPS1, CPT1A, CPT1B, CPTP, CRADD, CRAT, CRB3, CREB3L3, CREBZF, CRELD1, CRELD2, CRIM1, CRLF2, CRLF3, CRLS1, CRTC2, CRTC3, CRY2, CRYL1, CSAD, CSNK1D, CSNK1E, CSRNP1, CST5, CST9, CTDSP2, CTF1, CTH, CTNNA3, CTNS, CTSD, CTSF, CTTNBP2
11. CXADR, CXCL12, CXCL13, CXCL14, CXCL16, CXCR3, CXCR4, CYLD, CYP1A2, CYP27C1, CYP2A13, CYP2A6, CYP2B6, CYP2F1, CYP2J2, CYP39A1, CYP3A4, CYP3A43, CYP4A11, CYP4B1, CYP4F12, CYP4F2, CYP4F8, CYP4V2, CYP4X1, CYP51A1, CYP7A1, CYP7B1, CYP8B1, CYS1, DACH1, DAPP1, DAZAP1, DBI, DCLK1, DCLRE1A, DCP1A, DCPS, DCSTAMP, DCUN1D1, DCUN1D2, DCUN1D3, DCX, DCXR, DDAH1, DDAH2, DDR1, DDR2, DDT, DDX28
12. DDX3X, DDX42, DDX50, DDX56, DDX60, DECR1, DEDD2, DEFB108B, DELE1, DENR, DEPDC7, DERA, DERPC, DEXI, DGAT2, DGCR2, DGCR6, DGCR6L, DGUOK, DHCR24, DHCR7, DHRS1, DHRS2, DHRS3, DHRS7, DHX32, DIABLO, DIAPH1, DIAPH2, DIAPH2-AS1, DIP2B, DLG5, DLL1, DMD, DMPK, DMRTA1, DNAJA1, DNAJA3, DNAJB4, DNAJB6, DNAJB9, DNAJC14, DNAJC28, DNAJC30, DNAJC5, DNAJC6, DNAJC9, DNALI1, DNASE1L3, DNM1L
13. DNMBP, DNMT1, DNMT3A, DNMT3B, DNPH1, DOK4, DOK7, DPH1, DPH2, DPH3, DPP4, DPP9, DPT, DPYD, DPYS, DRAP1, DRG1, DSCAML1, DSCR8, DSG4, DTNA, DUOX2, DUSP12, DUSP18, DUSP19, DUSP22, DUSP7, DVL1P1, DYNC2LI1, DYNLRB1, DYNLRB2, DYSF, DZIP3, E2F4, EAF1, EAF2, EBPL, ECE1, ECHS1, ECI1, ECI2, EDA, EDF1, EDNRA, EED, EEF1G, EFNA4, EGLN1, EGLN2, EHD3
14. EHF, EHHADH, EID2, EIF2AK2, EIF2S3, EIF4G2, EIF4H, ELAC1, ELAC2, ELAVL1, ELF1, ELF2, ELMOD2, ELOVL2, ELOVL4, ELP5, EMC8, ENHO, ENPP3, ENPP7, ENTPD2, ENTPD3, EOLA1, EPB41L4A, EPHB2, EPHB4, EPHB6, EPHX1, EPM2AIP1, EPN2, EPS8, EPSTI1, ERLIN1, ERMN, ERV3-1, ESCO1, ESR2, ETFB, ETNK1, ETNK2, ETV1, EVA1A, EVC2, EYA1, F10, F2RL1, F9, FAAH, FAAH2, FADS1
15. FADS3, FAH, FAM13A, FAM171A1, FAM20A, FAM3A, FAM50A, FASN, FASTK, FASTKD1, FASTKD2, FASTKD3, FASTKD5, FBLN5, FBN3, FBXL2, FBXL4, FBXO17, FBXO22, FBXO27, FBXO44, FBXO47, FBXW4, FCGRT, FCHSD2, FCMR, FCN3, FCRL1, FCRL6, FER, FERMT1, FETUB, FGD1, FGFR3, FGFRL1, FGGY, FGL1, FHIP2B, FHIT, FHL1, FIBP, FILIP1, FKBP6, FKRP, FLG, FLG2, FLNB, FLNC, FLRT3, FLT1
16. FLT3, FLVCR2, FMNL1, FMO2, FMO3, FMO4, FNDC3A, FNDC4, FNIP2, FOCAD, FOLH1, FOLH1B, FOXA3, FOXE1, FOXO1, FOXO4, FRA10AC1, FRMD7, FRS2, FRZB, FTCDNL1, FTH1, FTMT, FTSJ1, FUT10, FUT3, FUT5, FUT6, FUT9, FXYD1, FZD4, FZD6, FZR1, G0S2, G2E3, G6PC3, GABARAP, GABARAPL1, GABARAPL3, GADL1, GAL3ST2, GALC, GALNT12, GALNT14, GALNT15, GALNT17, GALNT6, GALNT8, GALNT9, GALR2
17. GAMT, GANAB, GAS2, GAS2L3, GAS8, GATM, GBA2, GBA3, GBGT1, GC, GCAT, GCDH, GCKR, GCNA, GCNT4, GEM, GFER, GGNBP2, GGT1, GGT2P, GGT7, GHR, GIMAP7, GIMAP8, GJC3, GJD3, GJD4, GLG1, GLI1, GLIPR1, GLIPR2, GLIS3, GLOD4, GLRX2, GLS, GLS2, GLYAT, GLYATL1, GMDS, GMPR2, GNAL, GNB1L, GNE, GNMT, GNPTAB, GNRHR, GOLGA3, GOLGA6A, GOLGA8B, GPAT3
18. GPBAR1, GPC3, GPC5, GPC6, GPD1, GPHB5, GPR182, GPR33, GPR37, GPR55, GPR78, GPR84, GPRASP3, GPRC5A, GPRC5B, GPRC5C, GPRC5D, GPRC6A, GPSM3, GPT, GPT2, GPX2, GRAMD1A, GRB14, GRHL1, GRHPR, GRK5, GRM4, GSDME, GSKIP, GSTA1, GSTA2, GSTA4, GSTM1, GSTO1, GSTO2, GSTT1, GSTT2, GSTT2B, GUCY1A2, GYG2, GYS2, GZF1, H6PD, HACD1, HACD2, HACD3, HADH, HAGH, HAMP
19. HAO1, HAO2, HARS1, HARS2, HASPIN, HAUS1, HBS1L, HCAR1, HCRT, HDAC10, HDAC8, HELB, HELZ2, HEPN1, HGD, HGFAC, HGSNAT, HHEX, HHIP, HHLA2, HIBCH, HID1, HIF3A, HILPDA, HINFP, HINT2, HIP1R, HIPK3, HIRA, HIRIP3, HJURP, HLCS, HLF, HLTF, HM13, HMBOX1, HMGCL, HMGN3, HNF1A, HNF4G, HNRNPDL, HORMAD2, HPN, HPS3, HR, HRH4, HS3ST3B1, HSCB, HSD11B1, HSD17B11
20. HSD17B13, HSD17B14, HSD17B4, HSD17B6, HSD17B7, HSPA12B, HSPB1, HTATIP2, HTD2, HTR2B, HTR3D, HYAL1, HYOU1, IARS1, ICA1, IDO2, IDS, IFRD2, IFT57, IFT74, IFT81, IFT88, IGF2, IGFBP5, IGSF8, IHH, IKBKG, IKZF4, IKZF5, IL13RA1, IL15, IL17RC, IL17RD, IL18R1, IL18RAP, IL1RAP, IL1RAPL2, IL1RL1, IL22RA1, IL22RA2, IL27RA, IL34, ILDR1, ILK, ING1, ING3, INMT, INO80, INSC, INSIG1
21. INSM2, INSR, INTS6, IPMK, IQGAP1, IQSEC1, IQSEC2, IRAK2, IRF2BPL, IRS4, IRX2-DT, ISCU, ISM2, ITIH4, ITPA, ITPK1, ITPKC, ITSN1, ITSN2, JADE1, JAG2, JAKMIP1, JAKMIP2, JAZF1, JMJD6, JPT2, KAAG1, KANK3, KANK4, KAT14, KCMF1, KCNAB3, KCNB1, KCND2, KCND3, KCNE2, KCNF1, KCNG2, KCNG3, KCNG4, KCNH5, KCNIP1, KCNJ1, KCNK1, KCNK15, KCNK5, KCNK6, KCNT1, KCNV2, KDM3B
22. KHDC4, KHDRBS1, KHDRBS2, KHK, KIF16B, KIF1B, KIF2C, KIF7, KISS1, KLF15, KLF6, KLHDC1, KLHDC2, KLHL24, KLK6, KLK8, KLRB1, KMO, KMT2C, KRT18, KRT7, KRTAP5-6, KRTCAP2, KYNU, L2HGDH, LAMA2, LAMA4, LAMA5, LAMP2, LAMTOR5, LAPTM5, LBH, LBR, LCAT, LCLAT1, LDAF1, LDB1, LDHA, LDHD, LDLRAD3, LDLRAP1, LDOC1, LECT2, LEMD3, LEO1, LEPR, LEPROT, LETMD1, LGALS9, LGR5
23. LHFPL6, LHPP, LIMA1, LIME1, LIN28B, LIN7A, LINC-PINT, LIPA, LIPG, LIPT1, LMAN2L, LMBRD1, LMX1A, LNPEP, LONP1, LONP2, LPAL2, LPAR1, LPAR2, LPAR3, LPCAT3, LPGAT1, LPIN2, LRAT, LRIF1, LRP1, LRP10, LRP12, LRP3, LRP5, LRP8, LRPPRC, LRRC3, LRRC8A, LRRK2, LTB4R, LTBP2, LTBP3, LTF, LUC7L3, LY6E, LYN, LZTFL1, LZTS1, MACF1, MADCAM1, MADD, MAFIP, MAGI1, MAL2
24. MANBA, MANEA, MAOA, MAP1LC3A, MAP1LC3B, MAP1S, MAP2K6, MAP3K11, MAP3K13, MAP4K3, MAP4K4, MAPK11, MAPK14, MAPK6, MAPK7, MARCHF5, MARK2, MARK4, MAT1A, MAVS, MAX, MAZ, MBD5, MBL2, MBNL1, MBNL2, MBTPS2, MCCD1, MCF2, MCHR1, MCPH1, ME1, MECR, MED28, MED30, MEFV, MELTF, MERTK, MET, MFF, MGAT4C, MGLL, MGST1, MGST2, MGST3, MIA2, MINDY3, MINPP1, MIPOL1, MLIP
25. MLX, MLXIPL, MLYCD, MMAA, MMAB, MMP15, MMP21, MMRN1, MOGAT1, MOGAT2, MOGAT3, MOK, MORC3, MPDZ, MPLKIP, MPV17, MPV17L, MRPL28, MRPL41, MRPL43, MRPS30, MRTFA, MSI1, MSL3, MSMB, MSR1, MT-RNR2, MTA1, MTERF2, MTERF3, MTHFD1L, MTMR14, MTMR4, MTR, MTTP, MUC20, MUC3A, MUL1, MVD, MXI1, MYCNOS, MYH14, MYH3, MYH7B, MYO15A, MYO18A, MYO7A, MYRF, MYRIP, MYZAP
26. N4BP1, NAA15, NAA40, NAA80, NAAA, NAGLU, NAIP, NAT8, NAV2, NAXE, NBAS, NBPF15, NCKIPSD, NCOA3, NDEL1, NDFIP1, NDFIP2, NDN, NDRG1, NDRG2, NDST1, NDST3, NDUFA13, NDUFAF2, NDUFAF6, NEIL2, NEK4, NEK7, NEK9, NELFA, NELFB, NELFCD, NELFE, NEMF, NEU1, NEU3, NEU4, NEXN, NFE2L2, NFKBIZ, NFRKB, NFS1, NHERF1, NHLRC1, NHLRC2, NHP2, NHSL1, NICN1, NINJ2, NINL
27. NIPSNAP1, NIPSNAP3A, NIT1, NIT2, NKD1, NKG7, NLGN4X, NLRP10, NLRP2, NLRP2B, NLRP5, NME1, NME4, NMI, NMRK2, NMT1, NMUR2, NNMT, NOB1, NOC3L, NOD1, NOL3, NONO, NOP53, NOS2, NOS3, NOTCH2, NOTCH4, NOXA1, NOXO1, NPBWR1, NPC1L1, NPC2, NPEPPS, NPFFR2, NPHP3, NPHP4, NPL, NPRL2, NPTX2, NR0B2, NR1D1, NR1D2, NR1H3, NR1H4, NR1I2, NR1I3, NR2F6, NR3C1, NR5A2
28. NRBF2, NRG1, NRG3, NRP1, NRROS, NRXN3, NSD3, NSDHL, NSMF, NT5C1B, NTHL1, NTN1, NUAK1, NUB1, NUBPL, NUCB1, NUDC, NUDT21, NUDT3, NUDT5, NUDT6, NUDT7, NUFIP1, NUP155, NUP210, NUPR1, OBP2A, OCC1, OGDHL, OGFR, OGT, OIT3, OLA1, OLFML1, OLFML3, OLR1, OMA1, ONECUT1, OPTN, OR51E2, ORMDL1, ORMDL2, ORMDL3, OSBPL11, OSBPL3, OSGEP, OSGIN1, OTC, OTOGL, OTUD5
29. OXCT1, OXER1, OXSM, P2RY11, P2RY13, P2RY2, P3H2, P4HA1, P4HA3, PA2G4, PABPC1L, PACSIN3, PAIP2B, PAK1IP1, PANK1, PANK3, PAPSS1, PARD3B, PARK7, PARP10, PARP2, PARP3, PARP4, PARVA, PARVG, PCBP1, PCGF2, PCLAF, PCNT, PCSK6, PCTP, PCYT1A, PCYT1B, PCYT2, PDCD1LG2, PDE11A, PDE1C, PDE5A, PDE7B, PDE9A, PDGFC, PDGFD, PDGFRL, PDIA3, PDIK1L, PDK1, PDK2, PDLIM1, PDPK1, PDPN
30. PDXP, PDZK1, PDZRN3, PEG10, PELI3, PEMT, PER1, PER2, PERP, PEX26, PEX5, PFKFB1, PFN2, PGAM1, PGAM2, PGAP6, PGLYRP1, PGLYRP2, PGM3, PGM5, PGRMC1, PHF1, PHF11, PHF19, PHF2, PHF20, PHF21A, PHF7, PHKA2, PHLDA3, PHYH, PI4KA, PI4KB, PIANP, PID1, PIH1D1, PIK3C2G, PIK3CD, PIK3CG, PIM3, PIN4, PINK1, PIP4K2B, PIP5K1A, PIPOX, PIR, PITPNM2, PITRM1, PKD1L2, PKD2L1
31. PLA1A, PLA2G12A, PLA2G12B, PLA2G1B, PLA2G2A, PLA2G2F, PLA2G3, PLA2G4B, PLAAT2, PLAG1, PLBD2, PLCD1, PLEKHA1, PLEKHA2, PLEKHA4, PLEKHF1, PLEKHG5, PLEKHG6, PLEKHJ1, PLEKHM1, PLEKHO1, PLG, PLGLA, PLIN5, PLK3, PLK5, PLOD3, PLPP4, PLSCR1, PLSCR3, PLSCR4, PLTP, PLVAP, PLXDC1, PLXNA1, PLXNB1, PLXNB3, PLXND1, PMF1, PMM1, PMS2P1, PMS2P2, PMVK, PNISR, PNKP, PNN, PNO1, PNPLA4, PNPLA8, PNPO
32. PNRC1, PODN, PODXL2, POFUT1, POFUT2, POGLUT1, POLE3, POLK, POLR1F, POMT1, PON1, PON2, PORCN, POU5F2, PPARA, PPARG, PPARGC1A, PPFIBP1, PPIAL4A, PPIC, PPIE, PPIL2, PPM1L, PPOX, PPP1R10, PPP1R13L, PPP1R3B, PPP1R3E, PPP1R8, PPP2R5C, PPP6C, PPP6R3, PPRC1, PRADC1, PRCP, PRDM2, PRELID1, PRG4, PRICKLE1, PRKAG2, PRLR, PROC, PRODH, PROM1, PROM2, PROX1, PRPF3, PRR5, PRRC1, PRSS36
33. PRSS53, PRSS8, PSAT1, PSEN1, PSEN2, PSENEN, PSMD2, PSMD9, PSMG2, PSORS1C1, PSPC1, PTCH1, PTEN, PTGER4, PTGR1, PTH1R, PTK6, PTK7, PTOV1, PTPRH, PTPRK, PTPRS, PTPRU, PTTG2, PUF60, PUM2, PXDN, PYCARD, Q1T7F1, QSOX1, QSOX2, RAB11FIP5, RAB13, RAB28, RAB2B, RAB31, RAB32, RAB3IP, RAB40AL, RAB41, RAB43, RACK1, RAI14, RALY, RAP2C, RAPGEF1, RAPGEF4, RAPGEF6, RAPH1, RARRES2
34. RASD1, RASGRP2, RASGRP4, RASL11A, RBAK, RBBP6, RBM14, RBM23, RBM39, RBM4, RBM4B, RBMS3, RBP5, RBPMS, RC3H1, RCAN2, RCAN3, RDH10, RDH16, RELL2, REM1, RERG, RETSAT, REXO2, RGCC, RGS19, RHBG, RHEX, RHOD, RHOJ, RHOT2, RHPN2, RIDA, RILP, RILPL1, RIOX2, RNASE2, RNASE6, RNASE7, RND1, RNF11, RNF126, RNF135, RNF139, RNF167, RNF181, RNF34, RNF7, RNF8, RNFT1
35. RNGTT, RNPC3, ROGDI, RORC, RP1, RPAIN, RPGR, RPH3AL, RPL17, RPRD1B, RPS6KA5, RPS6KC1, RRAS2, RREB1, RSPH14, RTN4IP1, RTN4RL2, RTRAF, RUNDC3B, RWDD3, RXRA, S100A14, S100PBP, S1PR3, SACM1L, SAFB, SAFB2, SALL1, SAMHD1, SAMSN1, SAPCD2, SAR1B, SARDH, SARM1, SARNP, SCAF1, SCG3, SCGB3A1, SCHIP1, SCMH1, SCML2, SCN1B, SCN5A, SCNN1A, SCP2, SCRIB, SDAD1, SDCBP, SDE2, SDR9C7
36. SEC14L2, SEC23IP, SEC24D, SEC63, SELENBP1, SELENOI, SELENOP, SELENOW, SEMA3F, SEMA4D, SENP1, SEPSECS, SEPTIN10, SEPTIN4, SERBP1, SERINC5, SERPINA2, SERPINA3, SERPINA5, SERPINA6, SERPINB12, SERPINB6, SERPIND1, SETX, SF1, SFRP1, SFRP5, SFXN1, SFXN2, SGCA, SGCB, SGK1, SGK2, SGMS1, SGMS2, SGO1, SGPP2, SH2D1A, SH2D2A, SH3BGRL2, SH3BGRL3, SH3BP2, SH3D19, SH3GLB1, SHARPIN, SHBG, SHF, SHOX, SHOX2, SHPK
37. SHROOM4, SIGLEC7, SIGLEC9, SIGMAR1, SIKE1, SIL1, SIRPA, SIRPG, SIRT2, SKIC3, SLA, SLAMF9, SLC10A1, SLC10A4, SLC10A6, SLC10A7, SLC11A1, SLC12A9, SLC13A3, SLC13A4, SLC13A5, SLC15A4, SLC16A11, SLC16A12, SLC16A2, SLC17A1, SLC17A3, SLC17A4, SLC17A5, SLC18B1, SLC19A1, SLC19A2, SLC19A3, SLC1A1, SLC1A7, SLC22A1, SLC22A15, SLC22A25, SLC22A3, SLC22A4, SLC22A6, SLC22A7, SLC23A1, SLC25A10, SLC25A13, SLC25A15, SLC25A17, SLC25A2, SLC25A22, SLC25A24
38. SLC25A26, SLC25A28, SLC25A31, SLC25A33, SLC25A47, SLC26A1, SLC26A11, SLC26A6, SLC27A1, SLC27A2, SLC27A4, SLC27A5, SLC28A3, SLC29A2, SLC29A3, SLC29A4, SLC2A10, SLC2A14, SLC2A2, SLC2A4RG, SLC2A9, SLC30A10, SLC30A5, SLC33A1, SLC35F6, SLC37A1, SLC37A2, SLC37A3, SLC37A4, SLC38A5, SLC39A14, SLC39A5, SLC39A8, SLC39A9, SLC3A1, SLC43A1, SLC43A3, SLC46A1, SLC47A1, SLC48A1, SLC4A2, SLC4A4, SLC4A5, SLC51A, SLC51B, SLC5A11, SLC5A6, SLC5A9, SLC67A1, SLC67A1-AS
39. SLC6A12, SLC6A13, SLC6A19, SLC6A6, SLC6A9, SLC7A10, SLC7A2, SLC7A5, SLC7A9, SLC8A1, SLC9A9, SLCO1A2, SLCO1B1, SLCO1B3, SLCO2B1, SLCO4A1, SLF2, SLIRP, SMARCC1, SMARCD1, SMG1, SMIM11, SMN1, SMR3B, SNAI2, SNAP29, SNRNP35, SNTA1, SNTB2, SNURF, SORBS3, SORCS2, SORD, SORT1, SOST, SOX12, SOX13, SOX18, SP100, SP110, SP140, SPAG16, SPAG5, SPAG8, SPARCL1, SPAST, SPATA13, SPATA9, SPDYA, SPDYC
40. SPEN, SPG21, SPHK2, SPIN2B, SPINK9, SPON1, SPP2, SPRED2, SPTBN2, SPTBN5, SPTLC3, SQLE, SRA1, SRD5A1, SREBF1, SRPK1, SRPK2, SRPX, SRR, SRRM2, SRSF7, SRSF8, SRSF9, SSTR2, SSTR5, SSX2IP, ST18, ST20, ST3GAL1, ST3GAL2, ST3GAL3, ST7, STAB1, STAT3, STAU1, STBD1, STC1, STEAP3, STEAP4, STK10, STK17B, STK33, STK39, STK40, STRADB, STT3A, STT3B, STUB1, STX3, STX7
41. STX8, STXBP2, STXBP6, SUCLA2, SUCLG2, SUGCT, SULT1A1, SULT1A3, SULT1B1, SULT1C2, SULT1E1, SULT2A1, SUMF1, SUMF2, SUMO1P1, SUMO3, SUPT3H, SWAP70, SYAP1, SYBU, SYMPK, SYNCRIP, SYNE2, SYT14P1, SYTL5, SYVN1, TAAR1, TAAR2, TAC4, TAOK3, TBC1D2, TBC1D23, TBC1D3, TBC1D7, TBKBP1, TBL1XR1, TBRG1, TBRG4, TCEAL1, TCF20, TCF23, TCHP, TCIM, TCP10L, TDRD3, TENM2, TENM3, TFAP2D, TFCP2, TFDP1
42. TFDP2, TFPI2, TFR2, TGFBI, TGS1, THAP1, THAP3, THUMPD2, TIA1, TICAM1, TICAM2, TIMELESS, TIMM10, TIMM10B, TIMM13, TIMM17B, TIMM50, TIMM8A, TIMM8B, TIMM9, TINF2, TIRAP, TK2, TLCD3A, TLE1, TLE5, TLK1, TLK2, TLN1, TLR9, TM4SF4, TM6SF2, TM7SF2, TM9SF1, TM9SF2, TMEM121, TMEM183BP, TMEM192, TMEM204, TMEM205, TMEM260, TMEM70, TMIGD2, TMPRSS11A, TMPRSS9, TMT1A, TMT1B, TMX1, TMX3, TNFRSF10B
43. TNFRSF10D, TNFRSF11A, TNFRSF11B, TNFRSF6B, TNFSF12, TNFSF14, TNFSF15, TNIP3, TNK1, TNKS2, TNS2, TNS3, TOM1, TOP2A, TOP2B, TOPORS, TOR1A, TOR1AIP1, TOX4, TP73, TPCN2, TPD52, TPR, TPST1, TRA2B, TRAF6, TRAF7, TRAP1, TRAPPC2, TRAPPC2B, TRAPPC2L, TREH, TREM1, TREX1, TRIB3, TRIM14, TRIM33, TRIM39, TRIM55, TRIP10, TRIP6, TRMT6, TRMU, TRPM2, TRPM5, TRPS1, TRPV6, TRUB1, TSC1, TSC2
44. TSC22D3, TSC22D4, TSFM, TSG101, TSLP, TSPYL1, TSPYL2, TSSC4, TSTD1, TTBK1, TTLL3, TTR, TTYH1, TUSC2, TUSC3, TWF1, TWIST2, TWNK, TXLNA, TXLNG, TXNRD1, TXNRD2, TYROBP, UAP1, UBAP1, UBE2I, UBE2V1, UBE2V2, UBE2W, UBL5, UBOX5, UBQLN1, UBQLN4, UBXN4, UFL1, UGDH, UGP2, UGT1A1, UGT1A10, UGT1A3, UGT1A4, UGT1A5, UGT1A6, UGT1A7, UGT1A8, UGT1A9, UGT2A1, UGT2B15, UGT2B17, UGT2B28
45. ULBP1, ULK1, ULK3, UNC5CL, UPB1, UPRT, UQCC2, UQCRC1, USH2A, USHBP1, USP15, USP16, USP17L24, USP21, USP22, USP25, USP30, UVRAG, UXT, VASN, VDAC1, VIPR1, VLDLR, VPS13B, VPS25, VPS37A, VPS45, VSX1, VTCN1, VWCE, WBP1, WBP11, WDR36, WDR45, WFIKKN1, WFIKKN2, WFS1, WIPF1, WNK3, WNT11, WRAP73, WWP1, WWP2, XK, XPNPEP1, XPNPEP2, XPO1, XPO7, XRN2, YAP1
46. YEATS4, YPEL2, YPEL4, YY2, ZACN, ZBED4, ZBP1, ZBTB34, ZC3H12A, ZC3HC1, ZDHHC1, ZDHHC15, ZDHHC3, ZDHHC9, ZEB1, ZFAND5, ZFAND6, ZFHX4, ZFPM1, ZFR, ZFYVE16, ZFYVE19, ZG16, ZKSCAN4, ZMAT3, ZMYM4, ZMYM6, ZMYND19, ZNF107, ZNF133, ZNF136, ZNF140, ZNF146, ZNF169, ZNF195, ZNF205, ZNF22, ZNF232, ZNF236, ZNF263, ZNF264, ZNF268, ZNF284, ZNF320, ZNF324, ZNF365, ZNF383, ZNF396, ZNF397, ZNF41
47. ZNF436, ZNF460, ZNF461, ZNF468, ZNF540, ZNF622, ZNF641, ZNF644, ZNF649, ZNF71, ZNHIT1, ZSCAN31, ZXDA, ZXDB, ZXDC

Category: Liver